Automatic matches of the figure's words to Homo sapiens gene names (unchecked): IFIH1, MAVS, IFNA1

Caption: Overview of the MDA5 Pathway. MDA5 comprises two N terminal CARD domains, a central helicase domain, and a C terminal domain (CTD). Both the helicase domain and the CTD are involved in RNA binding. MDA5 recognises synthetic RNAs, such as poly I:C, viral RNAs, and endogenous RNAs. Length and secondary structure are likely to be key determinants of MDA5 activation, which has been suggested to be mediated by multimerisation of the protein on RNA agonists. This results in the clustering of multiple CARD domains, which, in turn, allows the engagement of MAVS. Activation of this adaptor protein triggers a signalling cascade involving TBK1 and IRF3, leading to transcriptional induction of the genes encoding type I IFNs and other antiviral genes. CARD, caspase activation and recruitment domain; MAVS, mitochondrial antiviral signalling protein.
Paper: A Balancing Act: MDA5 in Antiviral Immunity and Autoinflammation. Antonio Gregorio Dias Junior, et al. Trends Microbiol. 2019 Jan;27(1):75-85. PMC6319154, Figure 1
Pathway figure: MDA5 Pathway
